A biochemical reaction

Equation
ATP + ADP <=> ADP + ATP

Compounds
ATP (C00002, C10H16N5O13P3)
ADP (C00008, C10H15N5O10P2)

Substrate-product pairs
ATP / ADP (RC00002)

The reaction described above: ATP:ADP phosphatransferase
KEGG reaction R00124

Enzymes
nucleoside-diphosphate kinase (EC 2.7.4.6)

Orthologs
nucleoside-diphosphate kinase (ndk, NME, K00940): human NME6, NME7, NME1, NME2, NME3, NME4, NME1-NME2, NME5; budding yeast YNK1; Arabidopsis NDPK1, NDPK3, AT4G23900, NDPK2; E. coli ndk
adenylate/nucleoside-diphosphate kinase (AK9, K18533): human AK9
